1,2,3,6-Tetrakis-O-galloyl-beta-D-glucose (cpd02748) in ModelSEED biochemistry

formula C34H28O22, charge 0, mass 788.0; SMILES O=C(OC[C@H]1O[C@@H](OC(=O)c2cc(O)c(O)c(O)c2)[C@H](OC(=O)c2cc(O)c(O)c(O)c2)[C@@H](OC(=O)c2cc(O)c(O)c(O)c2)[C@@H]1O)c1cc(O)c(O)c(O)c1; InChIKey RATQVALKDAUZBW-XPMKZLBQSA-N

Synonyms: 1,2,3,6-Tetra-O-galloyl-beta-D-glucose; 1,2,3,6-tetra-O-gallose-beta-D-glucopyranose; 1,2,3,6-tetrakis-O-(3,4,5-trihydroxybenzoyl)-beta-D-glucopyranose

KEGG C04516; MetaCyc 1236-TETRAKIS-O-GALLOYL-BETA-D-GLUCOS; ChEBI 17527

Formed in:
- beta-Glucogallin + 1-O,2-O,6-O-Trigalloyl-beta-D-glucose <=> beta-D-Glucose + 1,2,3,6-Tetrakis-O-galloyl-beta-D-glucose (rxn25102, EC 2.3.1.-)
- beta-Glucogallin + 1-O,2-O,6-O-Trigalloyl-beta-D-glucose <=> D-Glucose + 1,2,3,6-Tetrakis-O-galloyl-beta-D-glucose (rxn47598)
Consumed in:
- beta-Glucogallin + 1,2,3,6-Tetrakis-O-galloyl-beta-D-glucose => D-Glucose + H+ + Pentagalloyl-beta-D-glucose (rxn03101, EC 2.3.1.143)
- beta-Glucogallin + 1,2,3,6-Tetrakis-O-galloyl-beta-D-glucose => H+ + beta-D-Glucose + Pentagalloyl-beta-D-glucose (rxn15471, EC 2.3.1.143)
- beta-Glucogallin + 1,2,3,6-Tetrakis-O-galloyl-beta-D-glucose => H+ + Pentagalloyl-beta-D-glucose + alpha-D-Glucose (rxn15472, EC 2.3.1.143)